Organism: Homo sapiens
Source: DisGeNet, disease

Members (4):
- ADORA2A, GABRB3, LMX1B, MEIS1

Category: Sleep Initiation Dysfunction